Pathway figure: Pattern of mechanisms of IL-6 promoting the integrity of the intestinal epithelium
Paper: Biological characteristics of IL-6 and related intestinal diseases. Yuexin Guo, et al. Int J Biol Sci. 2021;17(1):204-219. PMC7757046, Figure 1

Caption: Pattern of mechanisms of IL-6 promoting the integrity of the intestinal epithelium. IL-6 assists maintain intestinal homeostasis through both classical and cross-signaling pathway. This is the enlarged view of the role IL-6 plays in the intestinal epithelium. IL-6 promotes the proliferation of paneth cells in the crypt through (JAK/STAT3 classic signaling). This preserves the intestinal integrity by inducing gene transcription via trans-signaling (sIL-6R: soluble IL-6 receptor; ZO: zonula occludins).
